MNXR102558: Phosphatidylglycerophosphate transport via ABC system (n-C18:1, periplasm)

Reaction: H(+) (MNXM1) [side 1] + ADP (MNXM40333) [side 1] + Phosphatidylglycerophosphate (dioctadec-11-enoyl, n-C18:1) (MNXM5269) [side 2] + phosphate (MNXM9) [side 1] = ATP (MNXM3) [side 1] + Phosphatidylglycerophosphate (dioctadec-11-enoyl, n-C18:1) (MNXM5269) [side 1] + H2O (WATER) [side 1]
Mass and charge balanced. Transport between compartments.
Compounds:
- H(+) (MNXM1; mnx:PROTON), H, charge 1, SMILES [H+]
- ADP (MNXM40333; chebi:456216), C10H12N5O10P2, charge -3, SMILES NC1=NC=NC2=C1N=CN2[C@@H]1O[C@H](COP(=O)([O-])OP(=O)([O-])[O-])[C@@H](O)[C@H]1O
- Phosphatidylglycerophosphate (dioctadec-11-enoyl, n-C18:1) (MNXM5269; biggM:pgp181), C42H78O13P2, charge -2, SMILES CCCCCCC=CCCCCCCCCCC(=O)OCC(COP(=O)([O-])OCC(O)COP(=O)([O-])O)OC(=O)CCCCCCCCCC=CCCCCCC
- phosphate (MNXM9; chebi:43474), HO4P, charge -2, SMILES [H]OP(=O)([O-])[O-]
- ATP (MNXM3; chebi:30616), C10H12N5O13P3, charge -4, SMILES NC1=NC=NC2=C1N=CN2[C@@H]1O[C@H](COP(=O)([O-])OP(=O)([O-])OP(=O)([O-])[O-])[C@@H](O)[C@H]1O
- H2O (WATER; mnx:WATER), H2O, charge 0, SMILES [H]O[H]

The same reaction in each source database:
- BiGG PGP181abcpp (Phosphatidylglycerophosphate transport via ABC system (n-C18:1, periplasm)): ADP C10H12N5O10P2 [cytosol] + H+ [cytosol] + Phosphate [cytosol] + Phosphatidylglycerophosphate (dioctadec-11-enoyl, n-C18:1) [periplasm] = ATP C10H12N5O13P3 [cytosol] + H2O H2O [cytosol] + Phosphatidylglycerophosphate (dioctadec-11-enoyl, n-C18:1) [cytosol]
- ModelSEED rxn09100 (phosphatidylglycerophosphate transport via ABC system (n-C18:1, periplasm); PGP181abcpp; phosphatidylglycerophosphate transport via ABC system (n-C18:1)): H2O [inside] + ATP [inside] + Phosphatidylglycerophosphate dioctadec-11-enoyl [inside] = ADP [inside] + Phosphate [inside] + H+ [inside] + Phosphatidylglycerophosphate dioctadec-11-enoyl [outside]
